Pathway: L-serine biosynthesis
Organism: Bordetella parapertussis (strain 12822 / ATCC BAA-587 / NCTC 13253)

Class: Amino-acid biosynthesis

Sub-pathway: L-serine from 3-phospho-D-glycerate
Step 2 of 3: Phosphoserine aminotransferase, gene serC (BPP3133), UniProt Q7W5Z9, EC 2.6.1.52
  O-phospho-L-serine + 2-oxoglutarate = 3-phosphooxypyruvate + L-glutamate [RHEA:14329]
  4-(phosphooxy)-L-threonine + 2-oxoglutarate = (R)-3-hydroxy-2-oxo-4-phosphooxybutanoate + L-glutamate [RHEA:16573]
  Cofactors: pyridoxal 5'-phosphate
  Location: Cytoplasm
  Evidence for the pathway: by sequence model
